(R)-4-Methoxydalbergione
KEGG compound C10505

## Properties
* Formula: C16H14O3
* Exact mass: 254.0943
* Mol weight: 254.28

## Classification
* Lipids > PK  Polyketides > PK12 Flavonoids > PK1210 Neoflavonoids
* Phytochemical compounds > Flavonoids > Complex flavonoids > Biflavonoids and polyflavonoids

## Cross-references
* CAS: 4646-86-0
* PubChem: 12688
* LIPIDMAPS: LMPK12100072
* KNApSAcK: C00002549
* NIKKAJI: J107.387G
